Tryptophan metabolism in Kluyveromyces marxianus
Subsystem of Kluyveromyces_marxianus-GEM, a genome-scale metabolic model of Kluyveromyces marxianus. It holds 9 reactions and 7 genes.

reaction | equation | compartment | EC | gene rule | PMID
r_0805: 3-Hydroxy-L-kynurenine:2-oxoglutarate aminotransferase | 2-oxoglutarate + 3-hydroxy-L-kynurenine -> 4-(2-amino-3-hydroxyphenyl)-2,4-dioxobutanoate + L-glutamate | cytoplasm | 2.6.1.7 | BNA3 | -
r_0808: L-Kynurenine:2-oxoglutarate aminotransferase | 2-oxoglutarate + H+ + L-kynurenine <-> 4-(2-aminophenyl)-2,4-dioxobutanoate + L-glutamate | cytoplasm | 2.6.1.7 | BNA3 | -
r_0810: L-Tryptophan:2-oxoglutarate aminotransferase | 2-oxoglutarate + L-tryptophan <-> indole-3-pyruvate + L-glutamate | cytoplasm | 2.6.1.27 | ARO8 or ARO8 | -
r_0806: 3-Hydroxy-L-kynurenine:2-oxoglutarate aminotransferase | 2-oxoglutarate + 3-hydroxy-L-kynurenine -> 4-(2-amino-3-hydroxyphenyl)-2,4-dioxobutanoate + L-glutamate | mitochondrion | 2.6.1.7 | BNA3 | -
r_0809: L-Kynurenine:2-oxoglutarate aminotransferase | 2-oxoglutarate + H+ + L-kynurenine <-> 4-(2-aminophenyl)-2,4-dioxobutanoate + L-glutamate | mitochondrion | 2.6.1.7 | BNA3 | -
r_0807: Indole-3-acetamide amidohydrolase | (indol-3-yl)acetamide + H2O -> ammonium + indole-3-acetate | cytoplasm | 3.5.1.4 | KLMA_50328 or amdS or amdS or amdS | -
r_0811: L-Tryptophan -tRNA(Trp) ligase (AMP-forming) | ATP + L-tryptophan + tRNA(Trp), cytoplasmic -> AMP + diphosphate + Trp-tRNA(Trp) | cytoplasm | 6.1.1.2 | MSW1 or WRS1 | -
r_0812: substrate,reduced-flaboprotein:oxygen oxidoreductase (RH-hydroxylating or -epoxidizing) | melatonin + oxygen + reduced flavoprotein -> 6-hydroxymelatonin + H2O + oxidized flavoprotein | cytoplasm | 1.14.14.1 | DIT2 | -
r_0813: substrate,reduced-flaboprotein:oxygen oxidoreductase (RH-hydroxylating or -epoxidizing) | melatonin + oxygen + reduced flavoprotein -> 6-hydroxymelatonin + H2O + oxidized flavoprotein | endoplasmic Reticulum | 1.14.14.1 | DIT2 | -

Genes: BNA3, KLMA_50328, amdS, ARO8, MSW1, WRS1, DIT2